MNXR97107: Diacylglycerol kinase (18:1(11Z)/18:1(11Z))

Reaction: 1,2-Diacyl-sn-glycerol (1,2-di-(11Z)-octadecenoyl, 18:1(11Z)/18:1(11Z)) (MNXM145577) + ATP (MNXM3) = 1-(11Z)-octadecenoyl,2-(11Z)-octadecenoyl-sn-glycerol 3-phosphate (MNXM145833) + ADP (MNXM40333)
Not balanced or not checked.
Compounds:
- 1,2-Diacyl-sn-glycerol (1,2-di-(11Z)-octadecenoyl, 18:1(11Z)/18:1(11Z)) (MNXM145577; biggM:12dgr18111Z18111Z)
- ATP (MNXM3; chebi:30616), C10H12N5O13P3, charge -4, SMILES NC1=NC=NC2=C1N=CN2[C@@H]1O[C@H](COP(=O)([O-])OP(=O)([O-])OP(=O)([O-])[O-])[C@@H](O)[C@H]1O
- 1-(11Z)-octadecenoyl,2-(11Z)-octadecenoyl-sn-glycerol 3-phosphate (MNXM145833; biggM:pa18111Z18111Z)
- ADP (MNXM40333; chebi:456216), C10H12N5O10P2, charge -3, SMILES NC1=NC=NC2=C1N=CN2[C@@H]1O[C@H](COP(=O)([O-])OP(=O)([O-])[O-])[C@@H](O)[C@H]1O

The same reaction in each source database:
- BiGG DAGK181_1 (Diacylglycerol kinase (18:1(11Z)/18:1(11Z))): ADP C10H12N5O10P2 + H+ + 1-(11Z)-octadecenoyl,2-(11Z)-octadecenoyl-sn-glycerol 3-phosphate = ATP C10H12N5O13P3 + 1,2-Diacyl-sn-glycerol (1,2-di-(11Z)-octadecenoyl, 18:1(11Z)/18:1(11Z))
- ModelSEED rxn34882 (diacylglycerol kinase (18:1(11Z)/18:1(11Z)); R_DAGK181): ATP + 1,2-Diacyl-sn-glycerol (1,2-di-(11Z)-octadecenoyl, 18:1(11Z)/18:1(11Z)) = ADP + H+ + 1-(11Z)-octadecenoyl,2-(11Z)-octadecenoyl-sn-glycerol 3-phosphate
